# med8 regulon

Organism: Schizosaccharomyces pombe
Source: Gene Ontology annotations (PomBase)

Activated targets (1):
- mcs6 (SPBC19F8.07), transcription factor TFIIH associated cyclin-dependent protein kinase Mcs6: target of transcription coactivator activity, direct assay, during or as part of positive regulation of transcription initiation by RNA polymerase II, PMID 10625684

Regulator gene: SPBC21.04, RNA polymerase II mediator complex subunit Med8
